EC 1.8.4.11: peptide-methionine (S)-S-oxide reductase (BRENDA) (part 2 of 12)

Protein (continued):
- Msra (Q923M1); Rattus norvegicus [Haenold 2007, Le 2009, Wu 2013, Lourenco Dos Santos 2018]
- Msra (Q9D6Y7); Mus musculus [Kim 2008, Kim 2007, Le 2008, Pal 2007, Oien 2008, Moskovitz 2007, Brennan 2009, Oien 2010, Zhao 2010, Kim 2014, Singh 2017a, Kim 2016, Lourenco Dos Santos 2018, Jiang 2020, Singh 2017b, Singh 2017c, Deng 2018]
- Msra (Q9D6Y7) (alternative splicing variants, overview); Mus musculus [Kim 2006]
- MSRA (Q9UJ68); Homo sapiens [Hansel 2002, Cabreiro 2007, Picot 2007, Wassef 2007, Ogawa 2010, Brennan 2009, Pascual 2009, Kim 2016, Lourenco Dos Santos 2018]
- MSRA (Q9UJ68) (alternative splicing variants, overview; MSRA (Q9UJ68): isozyme MsrA3; alternative splicing variants, overview); Homo sapiens [Kim 2006]
- msra-1 (O02089); Caenorhabditis elegans [Guan 2017, Minniti 2015]
- msra-1 (O02089) (gene msrA); Caenorhabditis elegans [Lee 2005]
- msrAB (O25011); Helicobacter pylori, Helicobacter pylori ATCC 700392 [Kim 2021]
- msrAB (P14930); Neisseria gonorrhoeae [Kauffmann 2005]
- msrAB (P14930) (posesses MsrA and MsrB domains; PilB enzyme has 2 catalytic domains showing MsrA, methionine S-oxide reductase (S-form oxidizing), and MsrB, methionine S-oxide reductase (R-form oxidizing), activity, respectively); Neisseria gonorrhoeae [Lowther 2002]
- msrAB (Q9AL99) (strains VT1169 and VT1530 derived from the clinical strain SUNY 465); Aggregatibacter actinomycetemcomitans [Mintz 2002]
- msrAB (Q9JWM8); Neisseria meningitidis [Boschi-Muller 2008, Ranaivoson 2008]
- Q72N60, Q72UW2 (Q72N60: serovar Copenhageni; Q72UW2: serovar Copenhageni); Leptospira interrogans, Leptospira interrogans Fiocruz L1-130 [Sasoni 2021]
- S5PLQ5; Salmonella enterica [Dixit 2017]
- Tb08.12O16.110;Tb927.8.550 (Q57YH5); Trypanosoma brucei brucei, Trypanosoma brucei brucei 927/4 GUTat10.1 [Guerrero 2017]
- V5BTN0; Trypanosoma cruzi, Trypanosoma cruzi Dm28c [Arias 2020]

Reaction and mechanism:
- L-methionine (S)-sulfoxide + thioredoxin = L-methionine + thioredoxin disulfide + H2O (3-step ping pong reaction mechanism involving catalytic and recycling cysteine residues, formation of a sulfenic acid reaction intermediate, overview); Escherichia coli, Neisseria meningitidis [Boschi-Muller 2005]
- L-methionine (S)-sulfoxide + thioredoxin = L-methionine + thioredoxin disulfide + H2O (3-step reaction mechanism involving catalytic and recycling cysteine residues, formation of a sulfenic acid reaction intermediate, overview); Bacillus subtilis, Xanthomonas campestris [Boschi-Muller 2005]
- L-methionine (S)-sulfoxide + thioredoxin = L-methionine + thioredoxin disulfide + H2O (catalytic mechanism and structural features, roles of cysteine residues, active site structure); Bacillus subtilis, Neisseria meningitidis, Solanum lycopersicum, Deinococcus radiodurans, Neisseria gonorrhoeae, Bos taurus, Escherichia coli, Mycobacterium tuberculosis [Kauffmann 2005]
- L-methionine (S)-sulfoxide + thioredoxin = L-methionine + thioredoxin disulfide + H2O (catalytic mechanism involves the formation of a sulfenic acid intermediate); Staphylococcus aureus, Mycoplasma genitalium, Sinorhizobium meliloti, Bacillus subtilis, Escherichia coli, Mycolicibacterium smegmatis, Neisseria gonorrhoeae, Neisseria meningitidis, Mycobacterium tuberculosis, Helicobacter pylori, Dickeya chrysanthemi, Vibrio cholerae serotype O1, Aggregatibacter actinomycetemcomitans [Ezraty 2005]
- L-methionine (S)-sulfoxide + thioredoxin = L-methionine + thioredoxin disulfide + H2O (catalytic mechanism involving the formation of a sulfenic acid intermediate, Cys52 is involved); Escherichia coli [Weissbach 2005]
- L-methionine (S)-sulfoxide + thioredoxin = L-methionine + thioredoxin disulfide + H2O (catalytic mechanism involving the formation of a sulfenic acid intermediate, Cys72, Cys218 and Cys228 are involved); Bos taurus [Weissbach 2005]
- L-methionine (S)-sulfoxide + thioredoxin = L-methionine + thioredoxin disulfide + H2O (catalytic mechanism of MsrA, active site structure, modeling of protein-bound methionine sulfoxide recognition and repair from the crystal structure); Mycobacterium tuberculosis [Taylor 2003]
- L-methionine (S)-sulfoxide + thioredoxin = L-methionine + thioredoxin disulfide + H2O (catalytic mechanism of MsrA, the rate limiting step occurs after formation of the sulfenic acid intermediate and is associated with either the Cys51/Cys198 disulfide bond formation or the thioredoxin reduction process); Neisseria meningitidis [Antoine 2003]
- L-methionine (S)-sulfoxide + thioredoxin = L-methionine + thioredoxin disulfide + H2O (reaction mechanism); Neisseria meningitidis, Escherichia coli [Olry 2002, Weissbach 2002]
- L-methionine (S)-sulfoxide + thioredoxin = L-methionine + thioredoxin disulfide + H2O (reaction mechanism, modeling of substrate binding at the active site, Cys72 is involved); Neisseria gonorrhoeae [Lowther 2002]
- L-methionine + thioredoxin disulfide + H2O = L-methionine (S)-S-oxide + thioredoxin (proposed catalytic mechanism of the reductase step of MsrA); Neisseria meningitidis [Boschi-Muller 2008]
- peptide-L-methionine + thioredoxin disulfide + H2O = peptide-L-methionine (S)-S-oxide + thioredoxin (catalytic mechanism, Cys72 is essential for activity forming disulfide bonds with either Cys218 or Cys227); Bos taurus [Lowther 2000]
- peptide-L-methionine + thioredoxin disulfide + H2O = peptide-L-methionine (S)-S-oxide + thioredoxin (catalytic mechanism, rate-limiting reduction of the Cys51-Cys198 disulfide bond by thioredoxin and formation of the thiosulfenic acid intermediate on Cys51); Neisseria meningitidis [Antoine 2003]
- peptide-L-methionine + thioredoxin disulfide + H2O = peptide-L-methionine (S)-S-oxide + thioredoxin (presence of at least two binding subsites. The first one, whose contribution is major in the efficiency of the reductase step and in which the epsilon-methyl group of MetSO binds, is the hydrophobic pocket formed by Phe52 and Trp53, the position of the indole ring being stabilized by interactions with His186 and Tyr189. The second subsite composed of Asp129 and Tyr197 contributes to the binding of the main chain of the substrate but to a lesser extent); Neisseria meningitidis [Gand 2007]

Natural substrates and products:
- MSRA inhibits development of the locomotor and circadian rhythm defects caused by ectopic expression of human alpha-synuclein in the Drosophila nervous system. One way to enhance the MSRA antioxidant system is dietary supplementation with S-methyl-L-cysteine, found abundantly in garlic, cabbage, and turnips. S-methyl-L-cysteine prevents the alpha-synuclein-induced abnormalities; Homo sapiens [Wassef 2007]
- MsrA can protect cells against oxidative damage. A strain of Streptococcus pneumoniae that is defective in binding to lung cells has a mutation in the MsrA gene. The adherence of the MsrA mutant organism to lung cells is inhibited by about 60%; Streptococcus pneumoniae [Weissbach 2005]
- MsrA can protect cells against oxidative damage. Increased sensitivity to H2O2 of the Escherichia coli MsrA mutant; Escherichia coli [Weissbach 2005]
- MsrA can protect cells against oxidative damage. MsrA mutants of Erwinia chrysanthemi have a defective interaction with plant cells; Dickeya chrysanthemi [Weissbach 2005]
- MsrA is a regulator of antioxidant defense and lifespan in mammals; Mus musculus [Moskovitz 2001]
- MsrA is a virulence determinant for the plant pathogen required for full virulence; Mycoplasma genitalium, Dickeya chrysanthemi [Dhandayuthapani 2001, El Hassouni 1999]
- MsrA knockout mice have a shorter life span, are more sensitive to hyperbaric oxygen and had a neurological defect that resuls in abnormal walking; Mus musculus [Weissbach 2005]
- MsrA null mutant mice exhibit a shortened lifespan and present higher levels of protein carbonyls when exposed to hyperoxia, which indicates an increased sensitivity towards oxidative stress; Mus musculus [Picot 2007]
- MsrA protects neuronal cells against brief hypoxia/reoxygenation, the enzyme is involved in oxidized protein repair and protects cells against reactive oxygen species and oxidative damage preventing apoptosis, overview; Bos taurus [Yermolaieva 2004]
- MsrA protects the bacterium against oxidative damage from reactive nitrogen intermediates; Escherichia coli, Mycobacterium tuberculosis [St.John 2001]
- MsrA protects the cell against damage caused by oxidative stress through treatment with H2O2, paraquat, or 2,2'-azobis-(2-amidinopropane) dihydrochloride; Saccharomyces cerevisiae [Moskovitz 1998]
- cellular system of balancing native proteins and oxidatively damaged proteins by use of protein biosynthesis, protein oxidative modification, protein elimination, and oxidized protein repair involving the enzyme, overview, enzyme protects against oxidative damage of proteins; Escherichia coli [Petropoulos 2005]
- cellular system of balancing native proteins and oxidatively damaged proteins by use of protein biosynthesis, protein oxidative modification, protein elimination, and oxidized protein repair involving the enzyme, overview, enzyme protects against oxidative damage of proteins, enzyme activity is not age-related; Saccharomyces cerevisiae [Petropoulos 2005]
- cellular system of balancing native proteins and oxidatively damaged proteins by use of protein biosynthesis, protein oxidative modification, protein elimination, and oxidized protein repair involving the enzyme, overview, enzyme protects against oxidative damage of proteins, loss of enzyme activity is age-related; Drosophila melanogaster, Homo sapiens, Rattus norvegicus [Petropoulos 2005]
- detoxification enzyme; Brucella anthropi [Tamburro 2004]
- downregulation of MsrA during replicative senescence of cells leads to accumulation of oxidized proteins and age-related increased oxidative damage; Homo sapiens [Picot 2004]
- enzyme acts on free and protein-bound methionine; Neisseria gonorrhoeae [Ezraty 2005]
- enzyme repairs oxidatively damaged free and protein bound methionine and recycles it from methionine sulfoxide; Mycoplasma genitalium [Ezraty 2005]
- enzyme repairs oxidatively damaged free and protein bound methionine and recycles it from methionine sulfoxide, e.g. the heat shock protein and chaperone Hsp16.3, role of the MsrA/MsrB repair pathway in cellular protein dynamics; Mycobacterium tuberculosis [Ezraty 2005]
- enzyme repairs oxidatively damaged free and protein bound methionine and recycles it from methionine sulfoxide, role of the MsrA/MsrB repair pathway in cellular protein dynamics; Sinorhizobium meliloti, Bacillus subtilis, Mycolicibacterium smegmatis, Helicobacter pylori, Dickeya chrysanthemi, Vibrio cholerae serotype O1 [Ezraty 2005]
- enzyme repairs oxidatively damaged free and protein bound methionine and recycles it from methionine sulfoxide, role of the MsrA/MsrB repair pathway in cellular protein dynamics, MsrA is important for virulence in mice; Staphylococcus aureus [Ezraty 2005]
- enzyme repairs oxidatively damaged free and protein bound methionine and recycles it from methionine sulfoxide, role of the MsrA/MsrB repair pathway in cellular protein dynamics, the MsrA/MsrB repair pathway is involved in the signal recognition particle-dependent protein targeting pathway, regulation mechanism of gene expression, overview; Escherichia coli [Ezraty 2005]
- enzymes acts on free and protein-bound methionine; Neisseria meningitidis [Ezraty 2005]
- identification of some of the target proteins potentially regulated by or interacting with MsrA. These proteins are implicated in aging, defense against oxidative stress and cell death; Homo sapiens [Cabreiro 2007]
- paraquat induces the expression of msrAB partially through an oxidation on Spx (a global oxidative stress regulator) via modification of its CXXC motif; Bacillus subtilis [You 2008]
- physiological role; Escherichia coli [Grimaud 2001]
- potential role of the enzyme in cold-acclimation, enzyme may protect the cells from photodamage; Secale cereale [In 2005]
- protection of the cells against reactive oxidizing species, biological consequences of methionine oxidation, physiological role, overview; Saccharomyces cerevisiae [Stadtman 2002]
- recycling of free methionine, enzyme reverses the oxidative damage at methionine protein residues oxidized to methionine sulfoxide being a major cause of aging and age-related diseases, Msr can regulate protein function, be involved in signal transduction, and prevent accumulation of faulty proteins; Arabidopsis thaliana [Moskovitz 2005a]
- recycling of free methionine, enzyme reverses the oxidative damage at methionine protein residues oxidized to methionine sulfoxide being a major cause of aging and age-related diseases, Msr can regulate protein function, be involved in signal transduction, and prevent accumulation of faulty proteins, MsrA has several different physiological repair and regulatory functions, overview; Homo sapiens, Sus scrofa [Moskovitz 2005a]
- recycling of free methionine, enzyme reverses the oxidative damage at methionine protein residues oxidized to methionine sulfoxide being a major cause of aging and age-related diseases, MsrA can regulate protein function, be involved in signal transduction, and prevent accumulation of faulty proteins, MsrB has several different physiological repair and regulatory functions, overview, oxidation of 2 essential methionine residues of HIV-2 particles can inactivate the virus and prevent infection of human cells; Mus musculus [Moskovitz 2005a]
- recycling of free methionine, enzyme reverses the oxidative damage at methionine protein residues oxidized to methionine sulfoxide being a major cause of aging, Msr can regulate protein function, be involved in signal transduction, and prevent accumulation of faulty proteins, MsrA has several different physiological repair and regulatory functions, overview; Staphylococcus aureus, Escherichia coli, Saccharomyces cerevisiae [Moskovitz 2005a]
- role of the MsrA/MsrB repair pathway in cellular protein dynamics, mutation of gene msrA has no effect on virulence, and on resistance to oxidative agents, and causes no defect in cell envelope, msrA is probably linked to biofilm formation, enzyme repairs oxidatively damaged free and protein bound methionine and recycles it from methionine sulfoxide; Aggregatibacter actinomycetemcomitans [Ezraty 2005]
- roles of methionine sulfoxide reductases in antioxidant defense, protein regulation via alternating it between active and inactive form, and survival, MsrA protects cells from the cytotoxic effects of reactive oxygen species, ROS, overview, enzyme involvement in protein repair and associated factors, protein regulation pathway, overview; Sus scrofa [Moskovitz 2005b]
- roles of methionine sulfoxide reductases in antioxidant defense, protein regulation via alternating it between active and inactive form, and survival, MsrA protects cells from the cytotoxic effects of reactive oxygen species, ROS, overview, the enzyme is involved in age-related diseases such as Alzheimer's or Parkinson's diseases as well as in diseases caused by prions, mechanism, overview, enzyme involvement in protein repair and associated factors, protein regulation pathway; Saccharomyces cerevisiae [Moskovitz 2005b]
- roles of methionine sulfoxide reductases in antioxidant defense, protein regulation via alternating it between active and inactive form, and survival, MsrA protects cells from the cytotoxic effects of reactive oxygen species, ROS, overview, the enzyme is involved in age-related diseases such as Alzheimer's or Parkinson's diseases as well as in diseases caused by prions, mechanism, overview, enzyme involvement in protein repair and associated factors, protein regulation pathway, overview; Staphylococcus aureus, Mus musculus, Escherichia coli, Homo sapiens, Arabidopsis thaliana [Moskovitz 2005b]
- the MsrA1/MsrB system is physiologically more significant in Staphylococcus aureus than MsrA2; Staphylococcus aureus [Singh 2003]
- the enzyme catalyzes its own autooxidation as well as oxidation of free methionine and methionine residues in peptides and proteins; Homo sapiens [Lim 2011]
- the enzyme contributes to the maintenance of adhesins in the pathogen, overview; Escherichia coli, Neisseria gonorrhoeae, Streptococcus pneumoniae, Neisseria gonorrhoeae MS11A, Streptococcus pneumoniae R6x [Wizemann 1996]
- the enzyme is an essential regulator of longevity and is important for lens cell viability and resistance to oxidative stress, methionine sulfoxide is the major oxidative stress product, up to 60%, in cataract while being essentially absent in clear lens; Homo sapiens [Kantorow 2004]
- the enzyme is essential in protection of the cells against oxidative damage by reactive oxygen species, yeast cell life span analysis of wild-type and mutant cells, the latter either overexpress or lack enzyme activity, overview; Saccharomyces cerevisiae, Saccharomyces cerevisiae BY4741 [Koc 2004]
- the enzyme is important in protection of the cell against oxidative damage by oxidation of methionine residues in proteins, biological function; Escherichia coli, Streptococcus pneumoniae [Weissbach 2002]
- the enzyme is not a major virulence determinant in the oral pathogen, MsrA is required for protein repair and protection against oxidative damage as well as for the proper expression or maintenance of functional adhesins; Aggregatibacter actinomycetemcomitans [Mintz 2002]
- the enzyme plays an important role in the oxidative stress response; Xanthomonas campestris [Vattanaviboon 2005]
- the enzyme protect cells against oxidative damage and plays a role in age-related diseases; Mus musculus [Weissbach 2005]
- the enzyme protects cells against oxidative damage and plays a role in age-related and neurological diseases, like Parkinsons or Alzheimers disease; Homo sapiens [Weissbach 2005]
- the enzyme protects cells against oxidative damage and plays a role in age-related diseases; Drosophila melanogaster, Saccharomyces cerevisiae, Bos taurus [Weissbach 2005]
- the enzyme protects cells against oxidative damage and plays a role in age-related misfunctions; Dickeya chrysanthemi [Weissbach 2005]
- the enzyme protects cells against oxidative damage and plays a role in age-related misfunctions, the membrane-bound enzyme form Mem-R,S-Msr also utilizes the R-isomer of methionine sulfoxide as substrate; Escherichia coli [Weissbach 2005]
- the lack of the MsrA gene in conjunction with prolonged selenium deficient diet causes decreased antioxidant capability and enhanced protein oxidation; Mus musculus [Moskovitz 2007]
- additional information; comment, then products: enzyme has regulatory function in the plant cell (not stated); Arabidopsis thaliana [Gustavsson 2002]
- additional information; comment, then products: the secreted form of the PilB protein was proposed to be involved in pathogen survival fighting against the defensive host’s oxidative burst (not stated); Neisseria meningitidis [Quinternet 2008]
- calmodulin L-methionine-(S)-sulfoxide + thioredoxin -> calmodulin L-methionine + thioredoxin disulfide (MsrA is specific for the S-form, enzyme provides protection against oxidative damage by reactive oxygen species and has a repair function for oxidized protein methionine residues, which restores the calmodulin binding to adenylate cyclase of the pathogen Bordetella pertussis, which is an essential step for the bacterium to enter host cells, overview); Rattus norvegicus [Vougier 2004]
- calmodulin-L-methionine (S)-sulfoxide + thioredoxin -> calmodulin-L-methionine + thioredoxin disulfide + H2O; Escherichia coli [Weissbach 2002]

References:
[Grimaud 2001] Grimaud, R.; Ezraty, B.; Mitchell, J.K.; Lafitte, D.; Briand, C.; Derrick, P.J.; Barras, F. Repair of oxidized proteins: identification of a new methionine sulfoxide reductase (2001), J. Biol. Chem., 276, 48915-48920.
[Moskovitz 2001] Moskovitz, J.; Bar-Noy, S.; Williams, W.M.; Requena, J.; Berlett, B.S.; Stadtman, E.R. Methionine sulfoxide reductase (MsrA) is a regulator of antioxidant defense and lifespan in mammals (2001), Proc. Natl. Acad. Sci. USA, 98, 12920-12925.
[Wizemann 1996] Wizemann, T.M.; Moskovitz, J.; Pearce, B.J.; Cundell, D.; Arvidson, C.G.; So, M.; Weissbach, H.; Brot, N.; Masure, H.R. Peptide methionine-sulfoxide reductase contributes to the maintenance of adhesions in three major pathogens (1996), Proc. Natl. Acad. Sci. USA, 93, 7985-7990.
[Lowther 2000] Lowther, W.T.; Brot, N.; Weissbach, H.; Honek, J.F.; Matthews, B.W. Thiol-disulfide exchange is involved in the catalytic mechanism of peptide methionine sulfoxide reductase (2000), Proc. Natl. Acad. Sci. USA, 97, 6463-6468.
[St.John 2001] St.John, G.; Brot, N.; Ruan, J.; Erdjument-Bromage, H.; Tempst, P.; Weissbach, H.; Nathan, C. Peptide methionine sulfoxide reductase from Escherichia coli and Mycobacterium tuberculosis protects bacteria against oxidative damage from reactive nitrogen intermediates (2001), Proc. Natl. Acad. Sci. USA, 98, 9901-9906.
[Dhandayuthapani 2001] Dhandayuthapani, S.; Blaylock, M.W.; Bebear, C.M.; Rasmussen, W.G.; Baseman, J.B. Peptide methionine sulfoxide reductase (MsrA) is a virulence determinant in Mycoplasma genitalium (2001), J. Bacteriol., 183, 5645-5650.
[Olry 2002] Olry, A.; Boschi-Muller, S.; Marraud, M.; Sanglier-Cianferani, S.; Van Dorsselear, A.; Branlant, G. Characterization of the methionine sulfoxide reductase activities of PILB, a probable virulence factor from Neisseria meningitidis (2002), J. Biol. Chem., 277, 12016-12022.
[Hansel 2002] Hansel, A.; Kuschel, L.; Hehl, S.; Lemke, C.; Agricola, H.J.; Hoshi, T.; Heinemann, S.H. Mitochondrial targeting of the human peptide methionine sulfoxide reductase (MSRA), an enzyme involved in the repair of oxidized proteins (2002), FASEB J., 16, 911-913.
[Weissbach 2002] Weissbach, H.; Etienne, F.; Hoshi, T.; Heinemann, S.H.; Lowther, W.T.; Matthews, B.; St John, G.; Nathan, C.; Brot, N. Peptide methionine sulfoxide reductase: structure, mechanism of action, and biological function (2002), Arch. Biochem. Biophys., 397, 172-178.
[Lee 2005] Lee, B.C.; Lee, Y.K.; Lee, H.J.; Stadtman, E.R.; Lee, K.H.; Chung, N. Cloning and characterization of antioxidant enzyme methionine sulfoxide-S-reductase from Caenorhabditis elegans (2005), Arch. Biochem. Biophys., 434, 275-281.
[Weissbach 2005] Weissbach, H.; Resnick, L.; Brot, N. Methionine sulfoxide reductases: history and cellular role in protecting against oxidative damage (2005), Biochim. Biophys. Acta, 1703, 203-212.
[Moskovitz 2005a] Moskovitz, J. Methionine sulfoxide reductases: ubiquitous enzymes involved in antioxidant defense, protein regulation, and prevention of aging-associated diseases (2005), Biochim. Biophys. Acta, 1703, 213-219.
[Ezraty 2005] Ezraty, B.; Aussel, L.; Barras, F. Methionine sulfoxide reductases in prokaryotes (2005), Biochim. Biophys. Acta, 1703, 221-229.
[Boschi-Muller 2005] Boschi-Muller, S.; Olry, A.; Antoine, M.; Branlant, G. The enzymology and biochemistry of methionine sulfoxide reductases (2005), Biochim. Biophys. Acta, 1703, 231-238.
[Kauffmann 2005] Kauffmann, B.; Aubry, A.; Favier, F. The three-dimensional structures of peptide methionine sulfoxide reductases: current knowledge and open questions (2005), Biochim. Biophys. Acta, 1703, 249-260.
[Petropoulos 2005] Petropoulos, I.; Friguet, B. Protein maintenance in aging and replicative senescence: a role for the peptide methionine sulfoxide reductases (2005), Biochim. Biophys. Acta, 1703, 261-266.
[Picot 2004] Picot, C.R.; Perichon, M.; Cintrat, J.C.; Friguet, B.; Petropoulos, I. The peptide methionine sulfoxide reductases, MsrA and MsrB (hCBS-1), are downregulated during replicative senescence of human WI-38 fibroblasts (2004), FEBS Lett., 558, 74-78.
[Tamburro 2004] Tamburro, A.; Robuffo, I.; Heipieper, H.J.; Allocati, N.; Rotilio, D.; Di Ilio, C.; Favaloro, B. Expression of glutathione S-transferase and peptide methionine sulphoxide reductase in Ochrobactrum anthropi is correlated to the production of reactive oxygen species caused by aromatic substrates (2004), FEMS Microbiol. Lett., 241, 151-156.
[Taylor 2003] Taylor, A.B.; Benglis, D.M., Jr.; Dhandayuthapani, S.; Hart, P.J. Structure of Mycobacterium tuberculosis methionine sulfoxide reductase A in complex with protein-bound methionine (2003), J. Bacteriol., 185, 4119-4126.
[Antoine 2003] Antoine, M.; Boschi-Muller, S.; Branlant, G. Kinetic characterization of the chemical steps involved in the catalytic mechanism of methionine sulfoxide reductase A from Neisseria meningitidis (2003), J. Biol. Chem., 278, 45352-45357.
[Vougier 2004] Vougier, S.; Mary, J.; Dautin, N.; Vinh, J.; Friguet, B.; Ladant, D. Essential role of methionine residues in calmodulin binding to Bordetelle pertussis adenylate cyclase, as probed by selective oxidation and repair by the peptide methionine sulfoxide reductases (2004), J. Biol. Chem., 279, 30210-30218.
[Singh 2003] Singh, V.K.; Moskovitz, J. Multiple methionine sulfoxide reductase genes in Staphylococcus aureus: expression of activity and roles in tolerance of oxidative stress (2003), Microbiology, 149, 2739-2747.
[Stadtman 2002] Stadtman, E.R.; Moskovitz, J.; Berlett, B.S.; Levine, R.L. Cyclic axidation and reduction of protein methionine residues is an important antioxidant mechanism (2002), Mol. Cell. Biochem., 2347235, 3-9.
[Lowther 2002] Lowther, W.T.; Weissbach, H.; Etienne, F.; Brot, N.; Matthews, B.W. The mirrored methionine sulfoxide reductases of Neisseria gonorrhoeae pilB (2002), Nat. Struct. Biol., 9, 348-352.
[Gustavsson 2002] Gustavsson, N.; Kokke, B.P.; Harndahl, U.; Silow, M.; Bechtold, U.; Poghosyan, Z.; Murphy, D.; Boelens, W.C.; Sundby, C. A peptide methionine sulfoxide reductase highly expressed in photosynthetic tissue in Arabidopsis thaliana can protect the chaperone-like activity of a chloroplast-localized small heat shock protein (2002), Plant J., 29, 545-553.
[In 2005] In, O.; Berberich, T.; Romdhane, S.; Feierabend, J. Changes in gene expression during dehardening of cold-hardened winter rye (Secale cereale L.) leaves and potential role of a peptide methionine sulfoxide reductase in cold-acclimation (2005), Planta, 220, 941-950.
[Koc 2004] Koc, A.; Gasch, A.P.; Rutherford, J.C.; Kim, H.Y.; Gladyshev, V.N. Methionine sulfoxide reductase regulation of yeast lifespan reveals reactive oxygen species-dependent and -independent components of aging (2004), Proc. Natl. Acad. Sci. USA, 101, 7999-8004.
[Kantorow 2004] Kantorow, M.; Hawse, J.R.; Cowell, T.L.; Benhamed, S.; Pizarro, G.O.; Reddy, V.N.; Hejtmancik, J.F. Methionine sulfoxide reductase A is important for lens cell viability and resistance to oxidative stress (2004), Proc. Natl. Acad. Sci. USA, 101, 9654-9659.
[Kim 2006] Kim, H.Y.; Gladyshev, V.N. Alternative first exon splicing regulates subcellular distribution of methionine sulfoxide reductases (2006), BMC Mol. Biol., 7, 11.
[Moskovitz 2005b] Moskovitz, J. Roles of methionine suldfoxide reductases in antioxidant defense, protein regulation and survival (2005), Curr. Pharm. Des., 11, 1451-1457.
[Vattanaviboon 2005] Vattanaviboon, P.; Seeanukun, C.; Whangsuk, W.; Utamapongchai, S.; Mongkolsuk, S. Important role for methionine sulfoxide reductase in the oxidative stress response of Xanthomonas campestris pv. phaseoli (2005), J. Bacteriol., 187, 5831-5836.
[Mintz 2002] Mintz, K.P.; Moskovitz, J.; Wu, H.; Fives-Taylor, P.M. Peptide methionine sulfoxide reductase (MsrA) is not a major virulence determinant for the oral pathogen Actinobacillus actinomycetemcomitans (2002), Microbiology, 148, 3695-3703.
[Yermolaieva 2004] Yermolaieva, O.; Xu, R.; Schinstock, C.; Brot, N.; Weissbach, H.; Heinemann, S.H.; Hoshi, T. Methionine sulfoxide reductase A protects neuronal cells against brief hypoxia/reoxygenation (2004), Proc. Natl. Acad. Sci. USA, 101, 1159-1164.
[Moskovitz 1998] Moskovitz, J.; Flescher, E.; Berlett, B.S.; Azare, J.; Poston, J.M.; Stadtman, E.R. Overexpression of peptide-methionine sulfoxide reductase in Saccharomyces cerevisiae and human T cells provides them with high resistance to oxidative stress (1998), Proc. Natl. Acad. Sci. USA, 95, 14071-14075.
[El Hassouni 1999] El Hassouni, M.; Chambost, J.P.; Expert, D.; Van Gijsegem, F.; Barras, F. The minimal gene set member msrA, encoding peptide methionine sulfoxide reductase, is a virulence determinant of the plant pathogen Erwinia chrysanthemi (1999), Proc. Natl. Acad. Sci. USA, 96, 887-892.
[Boschi-Muller 2008] Boschi-Muller, S.; Gand, A.; Branlant, G. The methionine sulfoxide reductases: Catalysis and substrate specificities (2008), Arch. Biochem. Biophys., 474, 266-273.
[Kim 2008] Kim, H.Y.; Kim, J.R. Thioredoxin as a reducing agent for mammalian methionine sulfoxide reductases B lacking resolving cysteine (2008), Biochem. Biophys. Res. Commun., 371, 490-494.
[Kim 2007] Kim, H.Y.; Gladyshev, V.N. Methionine sulfoxide reductases: selenoprotein forms and roles in antioxidant protein repair in mammals (2007), Biochem. J., 407, 321-329.
[Le 2008] Le, D.T.; Liang, X.; Fomenko, D.E.; Raza, A.S.; Chong, C.K.; Carlson, B.A.; Hatfield, D.L.; Gladyshev, V.N. Analysis of methionine/selenomethionine oxidation and methionine sulfoxide reductase function using methionine-rich proteins and antibodies against their oxidized forms (2008), Biochemistry, 47, 6685-6694.
[Quinternet 2008] Quinternet, M.; Tsan, P.; Neiers, F.; Beaufils, C.; Boschi-Muller, S.; Averlant-Petit, M.C.; Branlant, G.; Cung, M.T. Solution structure and dynamics of the reduced and oxidized forms of the N-terminal domain of PilB from Neisseria meningitidis (2008), Biochemistry, 47, 8577-8589.
[Cabreiro 2007] Cabreiro, F.; Picot, C.R.; Perichon, M.; Mary, J.; Friguet, B.; Petropoulos, I. Identification of proteins undergoing expression level modifications in WI-38 SV40 fibroblasts overexpressing methionine sulfoxide reductase A (2007), Biochimie, 89, 1388-1395.
[You 2008] You, C.; Sekowska, A.; Francetic, O.; Martin-Verstraete, I.; Wang, Y.; Danchin, A. Spx mediates oxidative stress regulation of the methionine sulfoxide reductases operon in Bacillus subtilis (2008), BMC Microbiol., 8, 128.
[Pal 2007] Pal, R.; Oien, D.B.; Ersen, F.Y.; Moskovitz, J. Elevated levels of brain-pathologies associated with neurodegenerative diseases in the methionine sulfoxide reductase A knockout mouse (2007), Exp. Brain Res., 180, 765-774.
[Picot 2007] Picot, C.R.; Moreau, M.; Juan, M.; Noblesse, E.; Nizard, C.; Petropoulos, I.; Friguet, B. Impairment of methionine sulfoxide reductase during UV irradiation and photoaging (2007), Exp. Gerontol., 42, 859-863.
[Oien 2008] Oien, D.B.; Osterhaus, G.L.; Latif, S.A.; Pinkston, J.W.; Fulks, J.; Johnson, M.; Fowler, S.C.; Moskovitz, J. MsrA knockout mouse exhibits abnormal behavior and brain dopamine levels (2008), Free Radic. Biol. Med., 45, 193-200.
[Haenold 2007] Haenold, R.; Wassef, R.; Hansel, A.; Heinemann, S.H.; Hoshi, T. Identification of a new functional splice variant of the enzyme methionine sulphoxide reductase A (MSRA) expressed in rat vascular smooth muscle cells (2007), Free Radic. Res., 41, 1233-1245.
[Moskovitz 2007] Moskovitz, J. Prolonged selenium-deficient diet in MsrA knockout mice causes enhanced oxidative modification to proteins and affects the levels of antioxidant enzymes in a tissue-specific manner (2007), Free Radic. Res., 41, 162-171.
[Gand 2007] Gand, A.; Antoine, M.; Boschi-Muller, S.; Branlant, G. Characterization of the amino acids involved in substrate specificity of methionine sulfoxide reductase A (2007), J. Biol. Chem., 282, 20484-20491.
[Ranaivoson 2008] Ranaivoson, F.M.; Antoine, M.; Kauffmann, B.; Boschi-Müller, S.; Aubry, A.; Branlant, G.; Favier, F. A structural analysis of the catalytic mechanism of methionine sulfoxide reductase A from Neisseria meningitidis (2008), J. Mol. Biol., 377, 268-280.
[Wassef 2007] Wassef, R.; Haenold, R.; Hansel, A.; Brot, N.; Heinemann, S.H.; Hoshi, T. Methionine sulfoxide reductase A and a dietary supplement S-methyl-L-cysteine prevent Parkinsons-like symptoms (2007), J. Neurosci., 27, 12808-12816.
[Ogawa 2010] Ogawa, F.; Shimizu, K.; Hara, T.; Muroi, E.; Komura, K.; Takenaka, M.; Hasegawa, M.; Fujimoto, M.; Takehara, K.; Sato, S. Autoantibody against one of the antioxidant repair enzymes, methionine sulfoxide reductase A, in systemic sclerosis: association with pulmonary fibrosis and vascular damage (2010), Arch. Dermatol. Res., 302, 27-35.
[Brennan 2009] Brennan, L.A.; Lee, W.; Giblin, F.J.; David, L.L.; Kantorow, M. Methionine sulfoxide reductase A (MsrA) restores alpha-crystallin chaperone activity lost upon methionine oxidation (2009), Biochim. Biophys. Acta, 1790, 1665-1672.
[Pascual 2009] Pascual, I.; Larrayoz, I.M.; Rodriguez, I.R. Retinoic acid regulates the human methionine sulfoxide reductase A (MSRA) gene via two distinct promoters (2009), Genomics, 93, 62-71.
[Le 2009] Le, H.T.; Chaffotte, A.F.; Demey-Thomas, E.; Vinh, J.; Friguet, B.; Mary, J. Impact of hydrogen peroxide on the activity, structure, and conformational stability of the oxidized protein repair enzyme methionine sulfoxide reductase A (2009), J. Mol. Biol., 393, 58-66.
[Oien 2010] Oien, D.B.; Osterhaus, G.L.; Lundquist, B.L.; Fowler, S.C.; Moskovitz, J. Caloric restriction alleviates abnormal locomotor activity and dopamine levels in the brain of the methionine sulfoxide reductase A knockout mouse (2010), Neurosci. Lett., 468, 38-41.
[Zhao 2010] Zhao, H.; Kim, G.; Liu, C.; Levine, R.L. Transgenic mice overexpressing methionine sulfoxide reductase A: characterization of embryonic fibroblasts (2010), Free Radic. Biol. Med., 49, 641-648.
[Lim 2011] Lim, J.C.; You, Z.; Kim, G.; Levine, R.L. Methionine sulfoxide reductase A is a stereospecific methionine oxidase (2011), Proc. Natl. Acad. Sci. USA, 108, 10472-10477.
[Kim 2014] Kim, J.Y.; Kim, Y.; Kwak, G.H.; Oh, S.Y.; Kim, H.Y. Over-expression of methionine sulfoxide reductase A in the endoplasmic reticulum increases resistance to oxidative and ER stresses (2014), Acta Biochim. Biophys. Sin. (Shanghai), 46, 415-419 .
[Guan 2017] Guan, X.L.; Wu, P.F.; Wang, S.; Zhang, J.J.; Shen, Z.C.; Luo, H.; Chen, H.; Long, L.H.; Chen, J.G.; Wang, F. Dimethyl sulfide protects against oxidative stress and extends lifespan via a methionine sulfoxide reductase A-dependent catalytic mechanism (2017), Aging Cell, 16, 226-236 .
[Minniti 2015] Minniti, A.N.; Arrazola, M.S.; Bravo-Zehnder, M.; Ramos, F.; Inestrosa, N.C.; Aldunate, R. The protein oxidation repair enzyme methionine sulfoxide reductase a modulates Abeta aggregation and toxicity in vivo (2015), Antioxid. Redox Signal., 22, 48-62 .
[Singh 2017a] Singh, M.P.; Kim, K.Y.; Kim, H.Y. Methionine sulfoxide reductase A deficiency exacerbates acute liver injury induced by acetaminophen (2017), Biochem. Biophys. Res. Commun., 484, 189-194 .
[Kim 2016] Kim, G.; Levine, R.L. A methionine residue promotes hyperoxidation of the catalytic cysteine of mouse methionine sulfoxide reductase A (2016), Biochemistry, 55, 3586-3593 .
[Wu 2013] Wu, P.; Zhang, Z.; Guan, X.; Li, Y.; Zeng, J.; Zhang, J.; Long, L.; Hu, Z.; Wang, F.; Chen, J. A specific and rapid colorimetric method to monitor the activity of methionine sulfoxide reductase A (2013), Enzyme Microb. Technol., 53, 391-397 .
[Dixit 2017] Dixit, S.K.; Hota, D.P.; Rajan, P.; Mishra, P.K.; Goswami, T.K.; Mahawar, M. Salmonella Typhimurium methionine sulfoxide reductase A (MsrA) prefers TrxA in repairing methionine sulfoxide (2017), Prep. Biochem. Biotechnol., 47, 137-142 .
[Kim 2021] Kim, S.; Lee, K.; Park, S.H.; Kwak, G.H.; Kim, M.S.; Kim, H.Y.; Hwang, K.Y. Structural insights into a bifunctional peptide methionine sulfoxide reductase MsrA/B fusion protein from Helicobacter pylori (2021), Antioxidants (Basel), 10, 389 .
[Lourenco Dos Santos 2018] Lourenco Dos Santos, S.; Petropoulos, I.; Friguet, B. The oxidized protein repair enzymes methionine sulfoxide reductases and their roles in protecting against oxidative stress, in ageing and in regulating protein function (2018), Antioxidants (Basel), 7, 191 .
[Jiang 2020] Jiang, B.; Adams, Z.; Moonah, S.; Shi, H.; Maupin-Furlow, J.; Moskovitz, J. The antioxidant enzyme methionine sulfoxide reductase A (MsrA) interacts with Jab1/CSN5 and regulates its function (2020), Antioxidants (Basel), 9, 452 .
[Singh 2017b] Singh, M.P.; Kim, K.Y.; Kwak, G.H.; Baek, S.H.; Kim, H.Y. Methionine sulfoxide reductase A protects against lipopolysaccharide-induced septic shock via negative regulation of the proinflammatory responses (2017), Arch. Biochem. Biophys., 631, 42-48 .
[Singh 2017c] Singh, M.P.; Kwak, G.H.; Kim, K.Y.; Kim, H.Y. Methionine sulfoxide reductase A protects hepatocytes against acetaminophen-induced toxicity via regulation of thioredoxin reductase 1 expression (2017), Biochem. Biophys. Res. Commun., 487, 695-701 .
[Sasoni 2021] Sasoni, N.; Hartman, M.; Guerrero, S.; Iglesias, A.; Arias, D. Functional characterization of methionine sulfoxide reductases from Leptospira interrogans (2021), Biochim. Biophys. Acta Proteins Proteom., 1869, 140575 .
[Guerrero 2017] Guerrero, S.A.; Arias, D.G.; Cabeza, M.S.; Law, M.C.Y.; DAmico, M.; Kumar, A.; Wilkinson, S.R. Functional characterisation of the methionine sulfoxide reductase repertoire in Trypanosoma brucei (2017), Free Radic. Biol. Med., 112, 524-533 .
[Deng 2018] Deng, Y.; Jiang, B.; Rankin, C.L.; Toyo-Oka, K.; Richter, M.L.; Maupin-Furlow, J.A.; Moskovitz, J. Methionine sulfoxide reductase A (MsrA) mediates the ubiquitination of 14-3-3 protein isotypes in brain (2018), Free Radic. Biol. Med., 129, 600-607 .
[Arias 2020] Arias, D.G.; Cabeza, M.S.; Echarren, M.L.; Faral-Tello, P.; Iglesias, A.A.; Robello, C.; Guerrero, S.A. On the functionality of a methionine sulfoxide reductase B from Trypanosoma cruzi (2020), Free Radic. Biol. Med., 158, 96-114 .